L-threonine degradation via oxydo-reductase pathway in Burkholderia thailandensis (strain ATCC 700388 / DSM 13276 / CCUG 48851 / CIP 106301 / E264)

Class: Amino-acid degradation

Sub-pathway: glycine from L-threonine
Step 1 of 2: L-threonine 3-dehydrogenase, gene tdh (BTH_II0006), UniProt Q2T9E1, EC 1.1.1.103
  L-threonine + NAD(+) = (2S)-2-amino-3-oxobutanoate + NADH + H(+) [RHEA:13161]
  Cofactors: Zn(2+)
  Location: Cytoplasm
  Function: Catalyzes the NAD(+)-dependent oxidation of L-threonine to 2-amino-3-ketobutyrate.
  Evidence for the pathway: by sequence model
